Curated chemical-gene interactions, Comparative Toxicogenomics Database
Organism: Rattus norvegicus

Effects on cell and tissue processes:
- the compound results in increased positive regulation of DNA-binding transcription factor activity, in Pituitary Gland, Cell Line, Tumor (PMID 28973306)

Compound: 4,5-amino-3,5-dichloro-6-fluoro-2-pyridinyloxyacetic acid (MeSH C416382)
